Regulon: ModE regulon
Species: Burkholderia vietnamiensis G4
Database: RegPrecise 3
Biological process: Molybdenum homeostasis
Effector: Molybdate
Regulator family: ModE
Regulator locus tag: Bcep1808_4233
Regulog: ModE - Burkholderia
Regulator type: Transcription factor
Regulation mode: repressor (activator)
Size: 3 genes in 1 operons
Method: comparative genomics reconstruction; positions are relative to the first gene's start codon

Regulated operons:
Operon modA-modB-modC
  Site: CGTTATAACCGGCGCTATATTACG at -57 (score 6.2)
  modA (Bcep1808_4236): Molybdate ABC transporter, substrate-binding protein
  modB (Bcep1808_4235): Molybdate ABC transporter, permease protein
  modC (Bcep1808_4234): Molybdate ABC transporter, ATP-binding protein
